menaquinone reductase, multiheme cytochrome c subunit
KEGG ortholog K23300
Symbol: qrcA
EC: 1.97.-.-

[Functional classification]
  KEGG Orthology (KO) > Not Included in Pathway or Brite > Unclassified: metabolism > Enzymes with EC numbers

[References]
  Venceslau SS et al. The Qrc membrane complex, related to the alternative complex III, is a menaquinone reductase involved in sulfate respiration. J Biol Chem 285:22774-83 (2010) doi:10.1074/jbc.M110.124305
